# DHEAS (made or released through Sult1a1)
Organism: Mus musculus

Receptors in cell-cell communication lists:
1. Ppara (Peroxisome proliferator-activated receptor alpha): listed by CellChatDB v2; DHEAS signalling; non-protein signaling
2. Ppard (Peroxisome proliferator-activated receptor delta): listed by CellChatDB v2; DHEAS signalling; non-protein signaling
3. Pparg (Peroxisome proliferator-activated receptor gamma): listed by CellChatDB v2; DHEAS signalling; non-protein signaling